A lipid-related gene of Rattus norvegicus (LIPID MAPS Proteome Database).

Similarity: Contains CTCK (C-terminal cystine knot-like) domain
KEGG pathways: Wnt signaling pathway
Reactome pathways: Developmental Biology; Regulation of signaling by NODAL; Signaling by BMP; Signaling by NODAL; Signal Transduction
GO function: morphogen activity (IEA)
GO process: anterior/posterior axis specification (IEA); bone mineralization (IEA); cell migration involved in gastrulation (IEA); cellular response to BMP stimulus (IEP); determination of dorsal identity (IEA); growth plate cartilage chondrocyte proliferation (IEA); negative regulation of activin receptor signaling pathway (IEA); negative regulation of cell proliferation (IEA); negative regulation of mesoderm development (IEA); nervous system development (IEA); sequestering of BMP in extracellular matrix (IEA); signal transduction involved in regulation of gene expression (IEA); ureteric bud development (IEA)
GO component: extracellular space (IEA)
Domains: Cerberus; Cys_knot_C; DAN

This is Cer1, cerberus 1, DAN family BMP antagonist (Rattus norvegicus).